A biochemical reaction

Equation
4-Methyl-2-oxopentanoate + Enzyme N6-(lipoyl)lysine <=> [Dihydrolipoyllysine-residue (2-methylpropanoyl)transferase] S-(3-methylbutanoyl)dihydrolipoyllysine + CO2

Compounds
  CO2 (C00011, CO2)
  4-Methyl-2-oxopentanoate (C00233, C6H10O3)
  Enzyme N6-(lipoyl)lysine (C15972, C8H14NOS2R)
  [Dihydrolipoyllysine-residue (2-methylpropanoyl)transferase] S-(3-methylbutanoyl)dihydrolipoyllysine (C15975, C13H24NO2S2R)

Substrate-product pairs
  Enzyme N6-(lipoyl)lysine / [Dihydrolipoyllysine-residue (2-methylpropanoyl)transferase] S-(3-methylbutanoyl)dihydrolipoyllysine (RC00627)
  4-Methyl-2-oxopentanoate / [Dihydrolipoyllysine-residue (2-methylpropanoyl)transferase] S-(3-methylbutanoyl)dihydrolipoyllysine (RC02833)

Pathways
  Metabolic pathways (map01100)

Name of this reaction: 4-methyl-2-oxopentanoate:[dihydrolipoyllysine-residue (2-methylpropanoyl)transferase] lipoyllysine 2-oxidoreductase (decarboxylating, acceptor-2-methylpropanoylating)
KEGG reaction R01702

Enzymes
  3-methyl-2-oxobutanoate dehydrogenase (2-methylpropanoyl-transferring) (EC 1.2.4.4)

Orthologs
  2-oxoisovalerate dehydrogenase E1 component subunit alpha (BCKDHA, bkdA1, K00166): human BCKDHA; Arabidopsis AT1G21400, AT5G09300, AT5G34780
  2-oxoisovalerate dehydrogenase E1 component subunit beta (BCKDHB, bkdA2, K00167): human BCKDHB; Arabidopsis BCDH_BETA1, DIN4
  2-oxoisovalerate dehydrogenase E1 component (bkdA, K11381)

Comment
  3-methyl-2-oxobutanoate dehydrogenase complexes:3-methyl-2-oxobutanoate dehydrogenase
  a part of multi-step reaction (see R01702+R04097+R07618, possibly identical to R01651)
  subsequently R04097
  TPP-dependent enzyme (see R07601+R07602)
